Reaction catalysed:
- choloyl-CoA + H2O = cholate + CoA + H(+)
Rhea reactions: choloyl-CoA + H2O = cholate + CoA + H(+) (RHEA:14541); (3S)-3-hydroxy-3-methylglutaryl-CoA + H2O = 3-hydroxy-3-methylglutarate + CoA + H(+) (RHEA:16305); chenodeoxycholoyl-CoA + H2O = chenodeoxycholate + CoA + H(+) (RHEA:31511)
Pathways recorded on its proteins:
- Lipid metabolism; fatty acid metabolism (2)

Swiss-Prot proteins (6 in 3 organisms):
- Homo sapiens (Human): ACOT8 (O14734), BAAT (Q14032)
- Mus musculus (Mouse): Acot8 (P58137), Baat (Q91X34)
- Rattus norvegicus (Rat): Acot8 (Q8VHK0), Baat (Q63276)

This is EC 3.1.2.27, choloyl-CoA hydrolase.
Other names: chenodeoxycholoyl-coenzyme A thioesterase; choloyl-coenzyme A thioesterase; peroxisomal acyl-CoA thioesterase 2; PTE-2
Class: Hydrolases (EC 3.-.-.-) > Acting on ester bonds (EC 3.1.-.-) > Thiolester hydrolases (EC 3.1.2.-)
Comments:
- Also acts on chenodeoxycholoyl-CoA and to a lesser extent on short-and medium- to long-chain acyl-CoA's, and other substrates, including trihydroxycoprostanoyl-CoA, hydroxymethylglutaryl-CoA and branched chain acyl-CoA's, all of which are present in peroxisomes.
- The enzyme is strongly inhibited by CoA and may be involved in controlling CoA levels in the peroxisome.
